Mir452 (MGI:MGI:3619450)
Organism: Mus musculus
Type: Gene Ontology causal activity model

Annotated activities:
- Mir452 acts causally upstream of or within cardiac neural crest cell development involved in outflow tract morphogenesis [PMID 21098571]
- Mir452 acts causally upstream of or within positive regulation of gene expression [PMID 21098571]